Candidate Homo sapiens genes, from OCR of the figure and alias matching: JAK1, JAK2, STAT2, PIAS1, IRF9, BAX, IRF1, PSMB8, IFI35

Caption: Genes within the pathway showing differential expression are highlighted in colour. The colour intensity indicates the degree of elevated expression in Suffolk (red) or in Texel (green). Grey shading indicates genes that were not differentially expressed; white shading represents genes in the pathway not represented on the RNA-seq data.
Paper: Variation in the Ovine Abomasal Lymph Node Transcriptome between Breeds Known to Differ in Resistance to the Gastrointestinal Nematode. Albin M. Ahmed, et al. PLoS One. 2015;10(5):e0124823. PMC4433221, F5
Pathway figure: Variation in the Ovine Abomasal Lymph Node Transcriptome between Breeds Known to Differ in Resistance to the Gastrointestinal Nematode
